Reactions and enzymes of one metabolic pathway
- nicotinate glucosyltransferase (EC 2.4.1.196): UDP-glucose + nicotinate = UDP + N-glucosylnicotinate
   note: natural substrates
   ids: KEGG R01722; MetaCyc NICOTINATE-GLUCOSYLTRANSFERASE-RXN; BRENDA BR47492
Gene names in square brackets are Swiss-Prot proteins with that EC number.

Pathway: N-glucosylnicotinate metabolism (MetaCyc pathway; reactions matched in BKMS-react)